Automatic matches of the figure's words to Homo sapiens gene names (unchecked): MICE, TNF, AIR

Caption: Principles for animal dry eye modeling. A schematic showing approaches to developing animal dry eye models, including major methods used in recently published studies, as described in this review. Lacrimal glands excision, neural pathway blocking, and autoimmune disease models, including Sjögren's syndrome and systemic lupus erythematosus, have been developed by targeting the lacrimal gland. These result in an aqueous deficiency in the tear film. Conjunctival goblet cell damage can result in mucin deficiency in the tear film. Further, chemicals, drugs, and radiation hazards mainly cause corneal epithelium damage. Some gene-modified mice can present with dysfunction or direct damage of the Meibomian glands, resulting in lipid deficiency in the tear film. Environmental stress due to changing humidity, controlling airflow, and/or introduction of air pollution particulate matter, could also be significant in animal dry eye modeling.
Paper: Application of Animal Models in Interpreting Dry Eye Disease. Jun Zhu, et al. Front Med (Lausanne). 2022;9:830592. PMC8844459, F1
Pathway figure: Application of Animal Models in Interpreting Dry Eye Disease
